Alendronate
Mus musculus, Comparative Toxicogenomics Database, MeSH D019386

Alendronate results in decreased prenylation of protein:
- Hras (PMID 9556058)

Alendronate results in increased expression of protein:
- Il1b (PMID 20804833)

Alendronate results in increased cleavage of protein:
- Stk4 (PMID 14502240)

Interactions in context:
- Alendronate inhibits the reaction [Streptozocin results in increased activity of ACHE protein] (PMID 30481507)
- Alendronate inhibits the reaction [Streptozocin results in increased expression of APP protein] (PMID 30481507)
- Alendronate inhibits the reaction [Streptozocin results in increased expression of BACE1 protein] (PMID 30481507)
- Alendronate inhibits the reaction [Streptozocin results in decreased activity of CAT protein] (PMID 30481507)
- [Alendronate co-treated with Lovastatin co-treated with lipopolysaccharide, E coli O55-B5] results in increased secretion of IL18 protein (PMID 21430599)
- geraniol inhibits the reaction [[Alendronate co-treated with Lovastatin co-treated with lipopolysaccharide, E coli O55-B5] results in increased secretion of IL18 protein] (PMID 21430599)
- geraniol promotes the reaction [lonafarnib inhibits the reaction [[Alendronate co-treated with Lovastatin co-treated with lipopolysaccharide, E coli O55-B5] results in increased secretion of IL18 protein]] (PMID 21430599)
- geraniol promotes the reaction [manumycin inhibits the reaction [[Alendronate co-treated with Lovastatin co-treated with lipopolysaccharide, E coli O55-B5] results in increased secretion of IL18 protein]] (PMID 21430599)
- geraniol promotes the reaction [tipifarnib inhibits the reaction [[Alendronate co-treated with Lovastatin co-treated with lipopolysaccharide, E coli O55-B5] results in increased secretion of IL18 protein]] (PMID 21430599)
- lonafarnib inhibits the reaction [[Alendronate co-treated with Lovastatin co-treated with lipopolysaccharide, E coli O55-B5] results in increased secretion of IL18 protein] (PMID 21430599)
- manumycin inhibits the reaction [[Alendronate co-treated with Lovastatin co-treated with lipopolysaccharide, E coli O55-B5] results in increased secretion of IL18 protein] (PMID 21430599)
- tipifarnib inhibits the reaction [[Alendronate co-treated with Lovastatin co-treated with lipopolysaccharide, E coli O55-B5] results in increased secretion of IL18 protein] (PMID 21430599)
- [Alendronate co-treated with Lipopolysaccharides] results in increased expression of IL1B protein (PMID 20304105)
- [Alendronate co-treated with Lovastatin co-treated with lipopolysaccharide, E coli O55-B5] results in increased secretion of IL1B protein (PMID 21430599)
- Alendronate inhibits the reaction [Streptozocin results in increased expression of IL1B protein] (PMID 30481507)
- Alendronate promotes the reaction [Lipopolysaccharides results in increased expression of IL1B protein] (PMID 20304105)
- Clodronic Acid inhibits the reaction [Alendronate results in increased expression of IL1B protein] (PMID 20804833)
- Farnesol inhibits the reaction [[Alendronate co-treated with Lipopolysaccharides] results in increased expression of IL1B protein] (PMID 20304105)
- geraniol inhibits the reaction [[Alendronate co-treated with Lipopolysaccharides] results in increased expression of IL1B protein] (PMID 20304105)
- geraniol inhibits the reaction [[Alendronate co-treated with Lovastatin co-treated with lipopolysaccharide, E coli O55-B5] results in increased secretion of IL1B protein] (PMID 21430599)
- geraniol promotes the reaction [lonafarnib inhibits the reaction [[Alendronate co-treated with Lovastatin co-treated with lipopolysaccharide, E coli O55-B5] results in increased secretion of IL1B protein]] (PMID 21430599)
- geraniol promotes the reaction [manumycin inhibits the reaction [[Alendronate co-treated with Lovastatin co-treated with lipopolysaccharide, E coli O55-B5] results in increased secretion of IL1B protein]] (PMID 21430599)
- geraniol promotes the reaction [tipifarnib inhibits the reaction [[Alendronate co-treated with Lovastatin co-treated with lipopolysaccharide, E coli O55-B5] results in increased secretion of IL1B protein]] (PMID 21430599)
- geranylgeraniol inhibits the reaction [[Alendronate co-treated with Lipopolysaccharides] results in increased expression of IL1B protein] (PMID 20304105)
- lonafarnib inhibits the reaction [[Alendronate co-treated with Lovastatin co-treated with lipopolysaccharide, E coli O55-B5] results in increased secretion of IL1B protein] (PMID 21430599)
- manumycin inhibits the reaction [[Alendronate co-treated with Lovastatin co-treated with lipopolysaccharide, E coli O55-B5] results in increased secretion of IL1B protein] (PMID 21430599)
- Menthol inhibits the reaction [[Alendronate co-treated with Lipopolysaccharides] results in increased expression of IL1B protein] (PMID 20304105)
- tipifarnib inhibits the reaction [[Alendronate co-treated with Lovastatin co-treated with lipopolysaccharide, E coli O55-B5] results in increased secretion of IL1B protein] (PMID 21430599)
- Alendronate inhibits the reaction [Streptozocin results in increased expression of IL6 protein] (PMID 30481507)
- [Alendronate co-treated with Lovastatin co-treated with lipopolysaccharide, E coli O55-B5] results in increased secretion of TNF protein (PMID 21430599)
- Alendronate inhibits the reaction [Streptozocin results in increased expression of TNF protein] (PMID 30481507)
- geraniol inhibits the reaction [[Alendronate co-treated with Lovastatin co-treated with lipopolysaccharide, E coli O55-B5] results in increased secretion of TNF protein] (PMID 21430599)
- geraniol promotes the reaction [lonafarnib inhibits the reaction [[Alendronate co-treated with Lovastatin co-treated with lipopolysaccharide, E coli O55-B5] results in increased secretion of TNF protein]] (PMID 21430599)
- geraniol promotes the reaction [manumycin inhibits the reaction [[Alendronate co-treated with Lovastatin co-treated with lipopolysaccharide, E coli O55-B5] results in increased secretion of TNF protein]] (PMID 21430599)
- geraniol promotes the reaction [tipifarnib inhibits the reaction [[Alendronate co-treated with Lovastatin co-treated with lipopolysaccharide, E coli O55-B5] results in increased secretion of TNF protein]] (PMID 21430599)
- lonafarnib inhibits the reaction [[Alendronate co-treated with Lovastatin co-treated with lipopolysaccharide, E coli O55-B5] results in increased secretion of TNF protein] (PMID 21430599)
- manumycin inhibits the reaction [[Alendronate co-treated with Lovastatin co-treated with lipopolysaccharide, E coli O55-B5] results in increased secretion of TNF protein] (PMID 21430599)

Effects on cell and tissue processes:
- Alendronate inhibits the reaction [Prednisolone results in increased apoptotic process], in Bone and Bones, Osteocytes (PMID 18597631)
- Alendronate results in increased apoptotic process, in Osteoclasts, Cells, Cultured (PMID 14502240)
- Alendronate results in increased apoptotic process, in Macrophages (PMID 9556058)
- CSF1 protein inhibits the reaction [Alendronate results in increased apoptotic process], in Osteoclasts, Cells, Cultured (PMID 14502240)
- farnesyl pyrophosphate inhibits the reaction [Alendronate results in increased apoptotic process], in Macrophages (PMID 9556058)
- geranylgeraniol inhibits the reaction [Alendronate results in increased apoptotic process], in Osteoclasts, Cells, Cultured (PMID 14502240)
- geranylgeranyl pyrophosphate inhibits the reaction [Alendronate results in increased apoptotic process], in Macrophages (PMID 9556058)
- GJA1 mutant form inhibits the reaction [Alendronate inhibits the reaction [Prednisolone results in increased apoptotic process]], in Bone and Bones, Osteocytes (PMID 18597631)
- IL1A protein inhibits the reaction [Alendronate results in increased apoptotic process], in Osteoclasts, Cells, Cultured (PMID 14502240)
- TNF protein inhibits the reaction [Alendronate results in increased apoptotic process], in Osteoclasts, Cells, Cultured (PMID 14502240)
- TNFSF11 protein inhibits the reaction [Alendronate results in increased apoptotic process], in Osteoclasts, Cells, Cultured (PMID 14502240)
- Alendronate inhibits the reaction [Streptozocin results in decreased learning] (PMID 30481507)
- Alendronate inhibits the reaction [Streptozocin results in decreased memory] (PMID 30481507)
- [Alendronate co-treated with Lovastatin co-treated with lipopolysaccharide, E coli O55-B5] results in increased negative regulation of cholesterol biosynthetic process, in RAW 264.7 Cells (PMID 21430599)
- [Alendronate co-treated with Lovastatin] results in increased negative regulation of cholesterol biosynthetic process, in RAW 264.7 Cells (PMID 21430599)
- geraniol inhibits the reaction [[Alendronate co-treated with Lovastatin co-treated with lipopolysaccharide, E coli O55-B5] results in increased negative regulation of cholesterol biosynthetic process], in RAW 264.7 Cells (PMID 21430599)
- lipopolysaccharide, E coli O55-B5 promotes the reaction [[Alendronate co-treated with Lovastatin] results in increased negative regulation of cholesterol biosynthetic process], in RAW 264.7 Cells (PMID 21430599)
- lonafarnib inhibits the reaction [[Alendronate co-treated with Lovastatin co-treated with lipopolysaccharide, E coli O55-B5] results in increased negative regulation of cholesterol biosynthetic process], in RAW 264.7 Cells (PMID 21430599)
- manumycin inhibits the reaction [[Alendronate co-treated with Lovastatin co-treated with lipopolysaccharide, E coli O55-B5] results in increased negative regulation of cholesterol biosynthetic process], in RAW 264.7 Cells (PMID 21430599)
- tipifarnib inhibits the reaction [[Alendronate co-treated with Lovastatin co-treated with lipopolysaccharide, E coli O55-B5] results in increased negative regulation of cholesterol biosynthetic process], in RAW 264.7 Cells (PMID 21430599)
- Alendronate inhibits the reaction [Streptozocin results in increased nitric oxide biosynthetic process], in Hippocampus (PMID 30481507)
- [Alendronate co-treated with Lovastatin co-treated with lipopolysaccharide, E coli O55-B5] results in increased positive regulation of inflammatory response, in RAW 264.7 Cells (PMID 21430599)
- geraniol inhibits the reaction [[Alendronate co-treated with Lovastatin co-treated with lipopolysaccharide, E coli O55-B5] results in increased positive regulation of inflammatory response], in RAW 264.7 Cells (PMID 21430599)
- geraniol promotes the reaction [lonafarnib inhibits the reaction [[Alendronate co-treated with Lovastatin co-treated with lipopolysaccharide, E coli O55-B5] results in increased positive regulation of inflammatory response]], in RAW 264.7 Cells (PMID 21430599)
- geraniol promotes the reaction [manumycin inhibits the reaction [[Alendronate co-treated with Lovastatin co-treated with lipopolysaccharide, E coli O55-B5] results in increased positive regulation of inflammatory response]], in RAW 264.7 Cells (PMID 21430599)
- geraniol promotes the reaction [tipifarnib inhibits the reaction [[Alendronate co-treated with Lovastatin co-treated with lipopolysaccharide, E coli O55-B5] results in increased positive regulation of inflammatory response]], in RAW 264.7 Cells (PMID 21430599)
- lonafarnib inhibits the reaction [[Alendronate co-treated with Lovastatin co-treated with lipopolysaccharide, E coli O55-B5] results in increased positive regulation of inflammatory response], in RAW 264.7 Cells (PMID 21430599)
- manumycin inhibits the reaction [[Alendronate co-treated with Lovastatin co-treated with lipopolysaccharide, E coli O55-B5] results in increased positive regulation of inflammatory response], in RAW 264.7 Cells (PMID 21430599)
- tipifarnib inhibits the reaction [[Alendronate co-treated with Lovastatin co-treated with lipopolysaccharide, E coli O55-B5] results in increased positive regulation of inflammatory response], in RAW 264.7 Cells (PMID 21430599)
- [Alendronate co-treated with Lipopolysaccharides] results in increased positive regulation of nitric oxide biosynthetic process, in RAW 264.7 Cells (PMID 20304105)
- Alendronate promotes the reaction [Lipopolysaccharides results in increased positive regulation of nitric oxide biosynthetic process], in RAW 264.7 Cells (PMID 20304105)
- Farnesol inhibits the reaction [[Alendronate co-treated with Lipopolysaccharides] results in increased positive regulation of nitric oxide biosynthetic process], in RAW 264.7 Cells (PMID 20304105)
- geraniol inhibits the reaction [[Alendronate co-treated with Lipopolysaccharides] results in increased positive regulation of nitric oxide biosynthetic process], in RAW 264.7 Cells (PMID 20304105)
- geranylgeraniol inhibits the reaction [[Alendronate co-treated with Lipopolysaccharides] results in increased positive regulation of nitric oxide biosynthetic process], in RAW 264.7 Cells (PMID 20304105)
- Menthol inhibits the reaction [[Alendronate co-treated with Lipopolysaccharides] results in increased positive regulation of nitric oxide biosynthetic process], in RAW 264.7 Cells (PMID 20304105)
- Alendronate results in decreased protein prenylation, in Osteoclasts, Cells, Cultured (PMID 14502240)
- Alendronate results in decreased protein prenylation, in Macrophages (PMID 9556058)
- Alendronate inhibits the reaction [Streptozocin results in decreased superoxide dismutase activity], in Hippocampus (PMID 30481507)
- Alendronate inhibits the reaction [Streptozocin results in decreased superoxide dismutase activity], in Frontal Lobe (PMID 30481507)
